Organism: Homo sapiens
Location: Membrane; Multi-pass membrane protein
General function: Involved in neurotransmitter:sodium symporter activity
Specific function: Terminates the action of glycine by its high affinity sodium-dependent reuptake into presynaptic terminals. May play a role in regulation of glycine levels in NMDA receptor-mediated neurotransmission.
Domains: SNF (PF00209)

## Associated metabolites
Sodium; Glycine (PMID 16899062, 17017963, 17462677, 17504107, 17597258)

## Gene Ontology
Cellular component: integral to plasma membrane
Component: membrane part; intrinsic to membrane; integral to membrane; membrane; integral to plasma membrane; cell part
Function: neurotransmitter transporter activity; organic acid transmembrane transporter activity; substrate-specific transmembrane transporter activity; transmembrane transporter activity; neurotransmitter:sodium symporter activity; organic acid:sodium symporter activity; sodium:amino acid symporter activity; transporter activity
Molecular function: neurotransmitter:sodium symporter activity; glycine:sodium symporter activity
Process: neurotransmitter transport; establishment of localization; transport

## References
PMID 16710414, PMID 8183239

Protein: Sodium- and chloride-dependent glycine transporter 1 (gene SLC6A9, UniProt P48067, HMDBP02399, locus 1p33); also called GlyT-1, GlyT1, Solute carrier family 6 member 9